MetaCyc pathway class: L-glutamine Biosynthesis

ModelSEED biochemistry holds 15 reactions in this class.

Broader classes: Proteinogenic Amino Acid Biosynthesis; Amino Acid Biosynthesis

Narrower classes: Ammonia Assimilation

Pathways whose reactions all fall in this class (15):
- ammonia assimilation cycle I (2 reactions)
- ammonia assimilation cycle II (2 reactions)
- ammonia assimilation cycle III (2 reactions)
- L-glutamate and L-glutamine biosynthesis (7 reactions)
- L-glutamate biosynthesis I (1 reactions)
- L-glutamate biosynthesis II (3 reactions)
- L-glutamate biosynthesis III (1 reactions)
- L-glutamate biosynthesis IV (1 reactions)
- L-glutamate biosynthesis V (1 reactions)
- L-glutamate degradation I (1 reactions)
- L-glutamate degradation X (3 reactions)
- L-glutamine biosynthesis I (1 reactions)
- L-glutamine biosynthesis III (10 reactions)
- L-glutamine degradation II (1 reactions)
- superpathway of ammonia assimilation (plants) (3 reactions)